MNXR178908: TRANS-RXNAVI-26524.ce.brachyexp.CPD0-1052_CPD0-1052

Reaction: PMF [side 1] + octyl 2-acetamido-2-deoxy-alpha-D-glucopyranoside [side 1] = PMF [side 2] + octyl 2-acetamido-2-deoxy-alpha-D-glucopyranoside [side 2]
Mass and charge balanced. Transport between compartments.
Compounds:
- PMF (MNXM01; mnx:PMF), H, charge 1, SMILES [H+]
- octyl 2-acetamido-2-deoxy-alpha-D-glucopyranoside (MNXM1107589; metacycM:CPD0-1052), C16H31NO6, charge 0, SMILES CCCCCCCCO[C@H]1O[C@H](CO)[C@@H](O)[C@H](O)[C@H]1NC(C)=O

The same reaction in each source database:
- ModelSEED rxn29622 (TRANS-RXNAVI-26524.ce.brachyexp.CPD0-1052_CPD0-1052): H+ [outside] + GlcNAcp-alpha-octyl [outside] = H+ [inside] + GlcNAcp-alpha-octyl [inside]
